A compound

[Properties]
- Formula: C62H111N11O12
- Exact mass: 1201.8414
- Mol weight: 1202.61
- Sequence: 0 D-Ala  1 Leu  2 Leu  3 Val  4 Thr  5 Abu  6 Sar  7 Leu  8 Val 9 Leu  10 Ala  (Cyclization: 0-10)
- Type: NRP
- Organism: Tolypocladium inflatum
- Gene: 0-10 simA [UP:Q09164]

The compound described above: Cyclosporin A
KEGG compound C05086
Also called: Ciclosporin; Cyclosporine

[Comment]
- 1, 2, 7 and 9 Leu are modified by N-methyl. (i.e. N-Mehtyl-L-leucine)
- 3 Val is modified by N-methyl. (i.e. N-Methyl-L-valine)
- 4 Thr is modified by (4R)-4-[(E)-butenyl]-4,N-dimethyl. (i.e. (4R)-4-[(E)-Butenyl]-4,N-dimethyl-L-threonine)
- Same as: D00184

[Cross-references]
- CAS: 59865-13-3
- PubChem: 7528
- ChEBI: 4031
- KNApSAcK: C00001517
- J-GLOBAL: J34.321H
